fibrillarin-like pre-rRNA processing protein
KEGG ortholog K04795
Symbol: flpA

## Functional classification
KEGG Orthology (KO) > Brite Hierarchies > Protein families: genetic information processing > Ribosome biogenesis
Ribosome biogenesis > Prokaryotic type > Sno RNPs > Box C/D snoRNPs

## Cross-references
COG: COG1889

## References
Amiri KA. Fibrillarin-like proteins occur in the domain Archaea. J Bacteriol 176:2124-7 (1994) PMID:8144483
Aittaleb M et al. Structural and thermodynamic evidence for a stabilizing role of Nop5p in S-adenosyl-L-methionine binding to fibrillarin. J Biol Chem 279:41822-9 (2004) doi:10.1074/jbc.M406209200
